Gene cluster studied by experiment.
Organism: Escherichia coli
Genome: AB812045, 517-20808
Loci: galF-rmlB-rmlD-rmlA-rmlC-wegS-wzx-orf7-wzy-orf9-orf10-gnd
Evidence: NMR, sugar utilization assay
PMID: 27058293

Genes in order:

wcaM, 518-1909 (+)
galF, 2085-2981 (+)
rmlB, 3321-4403 (+)
rmlD, 4406-5305 (+)
rmlA, 5358-6236 (+)
rmlC, 6240-6788 (+)
rmlC, 6790-7194 (+)
wzx, 7207-8448 (+)
wzx, 8432-9628 (+)
wzy, 9662-10831 (+): CAZyme, GT4
wzy, 10840-11781 (+)
wzy, 11788-12936 (+)
gnd, 13083-14489 (+)
ugd, 14713-15879 (+)
ugd, 15931-16992 (-)
ugd, 17020-17838 (-)
ugd, 17923-19074 (-)
ugd, 19031-19399 (-)
wzz, 19617-20597 (+)
hisI, 20636-20808 (-)

Together, these records describe O-antigen biosynthesis locus of Escherichia coli (PUL0184).